Curated chemical-gene interactions, Comparative Toxicogenomics Database (part 1 of 2)
Organism: Homo sapiens

The compound results in increased expression of mRNA:
- ADAMTS9, ALPG, ANAPC1, ANO1, ASRGL1, BICD1, BNIP1, CA2, CABLES1, CAPN9, CARS1, CBFA2T3, CEBPD, CHAC2, CORO1C, DHRS3, DOK4, EPB41L2, ERCC3, ESPN, ETNK2, FOXD1, G0S2, GALNT4, GDPD5, GLRX2, GPR142, GREB1, HES2, HIVEP1, IL4R, IMPDH2, IPO13, ITPK1, KCNF1, KCNJ5, KCTD20, MET, MFN2, MLPH, MSMB, NCMAP, NEIL2, NRIP1, NRTN, OLFM1, OLFML3, PDCD7, PGR, PIM1, PLCB1, PLPPR2, PLXDC2, POLR2C, PRDM14, PRKAR2A, MAK16, RBM24, RTL10, S1PR3, SCAND2P, SF3B5, SLC1A5, SLC31A1, SLC3A2, SLC6A6, SLC7A5, TGFA, THBS1, TSKU, UTP15, ZKSCAN2, ZMYM3 (PMID 19371625)
- AFF3, AGT, AQP5, ARHGAP26, BEND3, CADM1, CBLN1, CCN5, CDCA7, CISH, DHRS2, DIRAS3, DUSP2, EGR1, ERG, ERICH3, HPDL, IL12A, ISM1, KAZN, KBTBD8, KCNJ2, KCNK15, KDM4A-AS1, LONRF2, LPAL2, LYAR, MGAT3, MIR3065, MIR3620, MIR451A, MIR4747, MIR548U, MIR6806, MTHFD2P7, NCR3LG1, NPY1R, NXNL2, PDE3B, PDGFRL, PIPOX, PKDCC, PLAT, PLG, PNPT1P1, PPARGC1B, PPP1R1A, PUS7, RAPGEF4, RASGRP1, RBBP8, RHOBTB1, RIMS4, RRS1, RUBCNL, SEZ6, SLC19A2, SLC22A3, SLC6A15, SLC7A2, SLITRK4, TFAP4, TMEM215, TRAPPC3L, TSEN2, ZNF239, ZNF485 (PMID 36828454)
- AICDA, CCL21, CCL22, CCR1, CCR4, CD274, CSF2, CTLA4, CXCL12, CXCL8, CXCL9, CXCR5, IGF1, IL13, IL4, MICA, MYD88, PDCD1, PTGS2, TLR3, TNFSF10, VEGFA (PMID 27757495)
- AHR, AKT1, DNMT1, EHMT2, ESCO1, FABP1, HAT1, HK2, KAT2B, KMT5A, LDLR, NR1H3, PPARA, PPARG, PRMT6, SLC2A2 (PMID 32119988)
- BCL2, BIRC5, BRCA1, CTSD, KRT5, MKI67, MMP2, MYC, NME1, RASSF1, SLC39A6, TFF3, XBP1 (PMID 28965971)
- CEBPB, CHAC1, HSPA1B, SLC7A11, TM6SF1, VLDLR (PMID 25424538)
- CASP3, CASP8, CASP9, TP53 (PMID 30668976)
- ABCC2, ABCG2 (PMID 19580841)
- CA12, DEPTOR (PMID 33419253)
- MUC5AC, MUC5B (PMID 24496642)
- ALDOB (PMID 28865950)
- CYP3A4 (PMID 15569515)
- HSPA1A (PMID 19051279)
- OSGIN1 (PMID 34015425)
- PRSS23 (PMID 22494775)
- RACK1 (PMID 32328699)
- TFF1 (PMID 35588983)

The compound results in decreased expression of mRNA:
- ABCC3, ACKR2, APOE, ASAH1, ATPAF1, CNFN, CUTA, CUX1, ECH1, EPN3, ERBB3, ERP27, FAM107A, FNDC5, FOLR1, FOXJ1, GALR2, GINS3, GSDMD, H2BC5, HAPLN3, HMGN2, HSD17B14, IFITM3, IGFBP6, KRT17, LEFTY2, LGALS1, MAPK13, MDK, MEOX1, MFGE8, NGEF, NIBAN2, PCLAF, PFKFB2, PHF11, RAB20, RBP1, RIBC2, RMI2, RRAGB, SAT1, SIAH1, SLC41A3, SNHG32, SPSB3, SQLE, SSC4D, TINF2, TMEM121, TMEM54, TNFRSF25, TNNT1, TSC22D1, TSPAN10, TSPAN12, VCPKMT, WWP2, ZMYND10 (PMID 19371625)
- BLNK, BMF, BMP3, CLDN8, CRYBG2, CYSRT1, DDIT4L, EPHB3, FILIP1L, GNRHR2, IDO1, IGSF9, IKZF2, IL1RN, KRT4, KRTAP2-3, LINC01133, LINC01559, LRRC4, MFAP2, MIR197, MIR3661, MIR5008, MIR501, MIR6795, N4BP3, NDRG1, NECTIN4, ODAPH, PALM3, POU2F3, RASSF2, RBBP8NL, RNF224, SLC26A9, ST8SIA1, TGM1, TMPRSS2, UNC5B-AS1 (PMID 36828454)
- CCND2, CDKN1C, CDKN2A, CST6, ESR1, GPER1, GRB7, IGF1, IGFBP3, NR3C1, RARB, SLIT2, SNAI2, THBS1, TWIST1 (PMID 28965971)
- MT-ATP6, MT-CO1, MT-CO3, MT-ND4, MT-ND6, RNR2, SRXN1 (PMID 34015425)
- BDNF, DDC, TH (PMID 24412706)
- HMGCS1, ID1, VPREB1 (PMID 25424538)
- CDH1 (PMID 33419253)
- CYP1A1 (PMID 15157572)
- CYP4F3 (PMID 28865950)
- KITLG (PMID 27757495)
- TF (PMID 28935499)
- WNT7A (PMID 16534752)

The compound results in increased expression of protein:
- ARHGEF2, CDC42, ESR1, RHOA, ROCK1, ROCK2, VIM (PMID 39306225)
- ABCC1, CGA (PMID 19580841)
- HSPA1A, HSPB1 (PMID 19051279)
- CGB3 (PMID 22310176)
- CYP3A4 (PMID 28865950)
- PGR (PMID 21803136)
- PPARG (PMID 32119988)
- RACK1 (PMID 32328699)

The compound results in decreased activity of protein:
- CYP1A2, CYP2C9, CYP3A4, SLCO1A2, SLCO1B1, SLCO1B3, SLCO2B1 (PMID 38341109)
- PPARG, THRB (PMID 27481073)
- AR (PMID 25455890)
- CYP19A1 (PMID 16023337)
- CYP1A1 (PMID 15157572)
- SULT1E1 (PMID 16914110)

The compound results in increased activity of protein:
- CASP3 (PMID 19541794)
- CYP1B1 (PMID 15157572)
- ESR1 (PMID 11331656)
- NR1I2 (PMID 15569515)
- NR1I3 (PMID 28927721)

The compound results in decreased expression of protein:
- CDH1, VCL (PMID 39306225)
- CAT (PMID 28477956)
- CLDN1 (PMID 28865950)

The compound binds to protein:
- ESR1 (PMID 11162928)
- ESR2 (PMID 15169976)
- GPER1 (PMID 17088055)
- NR1I2 (PMID 36893891)

The compound affects the expression of mRNA:
- ALB, CEBPA, TF (PMID 28865950)

The compound affects the localization of protein:
- BAX, CYCS (PMID 19541794)

The compound analog binds to protein:
- ESR1, ESR2 (PMID 28807876)

The compound metabolite results in decreased activity of protein:
- AR (PMID 25455890)

The compound metabolite results in increased activity of protein:
- ESR1 (PMID 25455890)

The compound results in decreased secretion of mRNA:
- MIR429 (PMID 33419253)

The compound results in decreased methylation of promoter:
- PPARG (PMID 32119988)

Interactions in context:
- ABCC1 protein results in increased transport of the compound (PMID 19647055)
- verlukast inhibits the reaction [ABCC1 protein results in increased transport of the compound] (PMID 19647055)
- the compound inhibits the reaction [ABCC1 protein results in increased transport of calcein AM] (PMID 19647055)
- ABCC2 protein results in increased transport of the compound (PMID 19647055)
- verlukast inhibits the reaction [ABCC2 protein results in increased transport of the compound] (PMID 19647055)
- the compound inhibits the reaction [ABCC2 protein results in increased transport of calcein AM] (PMID 19647055)
- the compound inhibits the reaction [ABCC3 protein results in increased transport of calcein AM] (PMID 19647055)
- [the compound co-treated with deoxynivalenol] results in decreased phosphorylation of AKT1 protein (PMID 35090964)
- [deoxynivalenol co-treated with the compound] affects the expression of ALB mRNA (PMID 28865950)
- [deoxynivalenol co-treated with the compound] results in decreased expression of ALB protein (PMID 28865950)
- [deoxynivalenol co-treated with the compound] results in increased expression of ALB mRNA (PMID 28935499)
- [deoxynivalenol co-treated with the compound] affects the expression of ALDOB mRNA (PMID 28865950)
- [deoxynivalenol co-treated with the compound] results in increased expression of ALDOB mRNA (PMID 28935499)
- Fulvestrant inhibits the reaction [[the compound binds to ESR1 protein] which results in increased activity of ALPL protein] (PMID 12650720)
- [the compound binds to ESR1 protein] which results in increased activity of ALPL protein (PMID 12650720)
- [15-acetyldeoxynivalenol co-treated with 3-acetyldeoxynivalenol co-treated with deoxynivalenol co-treated with zearalenol co-treated with the compound] results in decreased activity of AR protein (PMID 27481073)
- the compound inhibits the reaction [Metribolone results in increased activity of AR protein] (PMID 18324785)
- the compound inhibits the reaction [Testosterone binds to and results in increased activity of AR protein] (PMID 21803136)
- [Plant Extracts co-treated with ochratoxin A co-treated with the compound co-treated with beauvericin] results in decreased expression of ATP6 mRNA (PMID 34015425)
- [Plant Extracts co-treated with ochratoxin A co-treated with the compound co-treated with beauvericin] results in decreased expression of ATP8 mRNA (PMID 34015425)
- [Plant Extracts co-treated with the compound] results in decreased expression of ATP8 mRNA (PMID 34015425)
- [the compound co-treated with ochratoxin A] results in decreased expression of ATP8 mRNA (PMID 34015425)
- [the compound co-treated with deoxynivalenol] results in increased expression of BAX mRNA (PMID 35090964)
- [the compound co-treated with deoxynivalenol] results in increased expression of BAX protein (PMID 35090964)
- [the compound co-treated with Aflatoxin B1] promotes the reaction [deoxynivalenol results in increased expression of CASP3 mRNA] (PMID 30668976)
- [the compound co-treated with deoxynivalenol] results in increased expression of CASP3 protein (PMID 35090964)
- [Aflatoxin B1 co-treated with deoxynivalenol] promotes the reaction [the compound results in increased expression of CASP8 mRNA] (PMID 30668976)
- [the compound co-treated with Aflatoxin B1] promotes the reaction [deoxynivalenol results in increased expression of CASP8 mRNA] (PMID 30668976)
- [the compound co-treated with deoxynivalenol] promotes the reaction [Aflatoxin B1 results in increased expression of CASP8 mRNA] (PMID 30668976)
- the compound promotes the reaction [[Aflatoxin B1 co-treated with deoxynivalenol] results in increased expression of CASP8 mRNA] (PMID 30668976)
- the compound promotes the reaction [[Aflatoxin B1 co-treated with deoxynivalenol] results in increased expression of CASP9 mRNA] (PMID 30668976)
- [the compound co-treated with Aflatoxin B1] results in increased expression of CCNE1 mRNA (PMID 28965971)
- [Lipopolysaccharides co-treated with the compound] results in increased expression of CD86 protein (PMID 32328699)
- Fulvestrant inhibits the reaction [the compound results in decreased expression of CDH1 protein] (PMID 39306225)
- Y 27632 inhibits the reaction [the compound results in decreased expression of CDH1 protein] (PMID 39306225)
- [deoxynivalenol co-treated with the compound] results in decreased expression of CEBPA mRNA (PMID 28865950)
- Fulvestrant inhibits the reaction [the compound results in increased expression of CGA protein] (PMID 19580841)
- [deoxynivalenol co-treated with the compound] results in decreased expression of CLDN1 mRNA (PMID 28935499)
- [deoxynivalenol co-treated with the compound] results in decreased expression of CLDN1 protein (PMID 28865950)
- [Plant Extracts co-treated with ochratoxin A co-treated with the compound co-treated with beauvericin] results in decreased expression of COX1 mRNA (PMID 34015425)
- [Plant Extracts co-treated with ochratoxin A co-treated with the compound] results in decreased expression of COX1 mRNA (PMID 34015425)
- [Plant Extracts co-treated with the compound] results in decreased expression of COX1 mRNA (PMID 34015425)
- [the compound co-treated with ochratoxin A] results in decreased expression of COX1 mRNA (PMID 34015425)
- [Plant Extracts co-treated with ochratoxin A co-treated with the compound co-treated with beauvericin] results in decreased expression of COX3 mRNA (PMID 34015425)
- [Plant Extracts co-treated with ochratoxin A co-treated with the compound] results in decreased expression of COX3 mRNA (PMID 34015425)
- [Plant Extracts co-treated with the compound] results in decreased expression of COX3 mRNA (PMID 34015425)
- [the compound co-treated with ochratoxin A] results in decreased expression of COX3 mRNA (PMID 34015425)
- Tamoxifen inhibits the reaction [the compound inhibits the reaction [Tetrachlorodibenzodioxin results in increased activity of CYP1A1 protein]] (PMID 15157572)
- Tamoxifen inhibits the reaction [the compound inhibits the reaction [Tetrachlorodibenzodioxin results in increased expression of CYP1A1 mRNA]] (PMID 15157572)
- the compound inhibits the reaction [Tetrachlorodibenzodioxin results in increased activity of CYP1A1 protein] (PMID 15157572)
- the compound inhibits the reaction [Tetrachlorodibenzodioxin results in increased expression of CYP1A1 mRNA] (PMID 15157572)
- CYP1A2 protein results in decreased abundance of the compound (PMID 38341109)
- CYP1A2 protein results in increased hydroxylation of the compound (PMID 19931366)
- [CYP1A2 protein results in increased hydroxylation of the compound] which results in increased chemical synthesis of Catechols (PMID 19931366)
- the compound promotes the reaction [Tetrachlorodibenzodioxin results in increased activity of CYP1B1 protein] (PMID 15157572)
- CYP3A4 protein results in decreased abundance of the compound (PMID 38341109)
- [deoxynivalenol co-treated with the compound] affects the expression of CYP3A4 mRNA (PMID 28865950)
- [deoxynivalenol co-treated with the compound] results in decreased expression of CYP3A4 protein (PMID 28865950)
- [deoxynivalenol co-treated with the compound] results in increased expression of CYP3A4 mRNA (PMID 28935499)
- [deoxynivalenol co-treated with the compound] results in increased expression of CYP3A4 protein (PMID 28935499)
- the compound promotes the reaction [NR1I2 protein results in increased expression of CYP3A4] (PMID 36893891)
- [deoxynivalenol co-treated with the compound] results in decreased expression of CYP4F3 mRNA (PMID 28865950)
- [deoxynivalenol co-treated with the compound] results in increased expression of CYP4F3 mRNA (PMID 28935499)
- ESR1 protein affects the susceptibility to the compound (PMID 33419253)
- the compound analog promotes the reaction [ESR1 protein binds to and results in increased activity of NCOA2 protein] (PMID 28807876)
- the compound binds to and results in decreased activity of ESR1 protein (PMID 15084758)
- the compound binds to and results in increased activity of ESR1 protein (PMID 15084758, 33049310, 9751507)
- the compound promotes the reaction [ESR1 protein alternative form binds to ESR1 protein alternative form] (PMID 19233257)
- the compound promotes the reaction [ESR1 protein binds to and results in increased activity of NCOA2 protein] (PMID 28807876)
- the compound promotes the reaction [NCOA2 protein binds to ESR1 protein] (PMID 15084758)
- the compound analog promotes the reaction [ESR2 protein binds to and results in increased activity of NCOA2 protein] (PMID 28807876)
- the compound binds to and results in decreased activity of ESR2 protein (PMID 15084758)
- the compound binds to and results in increased activity of ESR2 protein (PMID 33049310, 9751507)
- the compound promotes the reaction [ESR2 protein binds to and results in increased activity of NCOA2 protein] (PMID 28807876)
- [deoxynivalenol co-treated with the compound] affects the expression of HNF4A mRNA (PMID 28865950)
- [the compound co-treated with deoxynivalenol] results in increased expression of IL1B mRNA (PMID 35090964)
- [Lipopolysaccharides co-treated with the compound] results in increased secretion of IL6 protein (PMID 32328699)
- [the compound co-treated with Aflatoxin B1] results in decreased expression of IL6 mRNA (PMID 28965971)
- [the compound co-treated with deoxynivalenol] results in increased expression of IL6 mRNA (PMID 35090964)
- the compound results in decreased expression of and affects the secretion of MIR200A mRNA (PMID 33419253)
- the compound results in decreased expression of and affects the secretion of MIR200B mRNA (PMID 33419253)
- the compound results in increased expression of and results in decreased secretion of MIR200C mRNA (PMID 33419253)
- [the compound co-treated with deoxynivalenol] results in decreased expression of MIR221 mRNA (PMID 35090964)
- [Aflatoxin M1 co-treated with the compound co-treated with ochratoxin A] results in decreased expression of MUC2 mRNA (PMID 30904571)
- [Aflatoxin M1 co-treated with the compound co-treated with ochratoxin A] results in decreased secretion of MUC2 protein (PMID 30904571)
- [Aflatoxin M1 co-treated with the compound] results in decreased expression of MUC2 mRNA (PMID 30904571)
- [Aflatoxin M1 co-treated with the compound] results in decreased secretion of MUC2 protein (PMID 30904571)
- [Aflatoxin M1 co-treated with the compound co-treated with ochratoxin A] results in decreased expression of MUC5AC mRNA (PMID 30904571)
- [Aflatoxin M1 co-treated with the compound co-treated with ochratoxin A] results in increased secretion of MUC5AC protein (PMID 30904571)
- [Aflatoxin M1 co-treated with the compound] results in decreased expression of MUC5AC mRNA (PMID 30904571)
- the compound results in increased expression of and results in increased secretion of MUC5AC protein (PMID 24496642)
- [Aflatoxin M1 co-treated with the compound co-treated with ochratoxin A] results in decreased expression of MUC5B mRNA (PMID 30904571)
- [Aflatoxin M1 co-treated with the compound co-treated with ochratoxin A] results in decreased secretion of MUC5B protein (PMID 30904571)
- [Aflatoxin M1 co-treated with the compound] results in decreased expression of MUC5B mRNA (PMID 30904571)
- [Aflatoxin M1 co-treated with the compound] results in decreased secretion of MUC5B protein (PMID 30904571)
- the compound results in increased expression of and results in increased secretion of MUC5B protein (PMID 24496642)
- [Plant Extracts co-treated with ochratoxin A co-treated with the compound co-treated with beauvericin] results in increased expression of ND2 mRNA (PMID 34015425)
- [Plant Extracts co-treated with ochratoxin A co-treated with the compound] results in increased expression of ND2 mRNA (PMID 34015425)
- [Plant Extracts co-treated with the compound] results in increased expression of ND2 mRNA (PMID 34015425)
- [the compound co-treated with ochratoxin A] results in increased expression of ND2 mRNA (PMID 34015425)
- [Plant Extracts co-treated with ochratoxin A co-treated with the compound co-treated with beauvericin] results in increased expression of ND3 mRNA (PMID 34015425)
- [Plant Extracts co-treated with ochratoxin A co-treated with the compound] results in increased expression of ND3 mRNA (PMID 34015425)
- [Plant Extracts co-treated with the compound] results in increased expression of ND3 mRNA (PMID 34015425)
- [the compound co-treated with ochratoxin A] results in increased expression of ND3 mRNA (PMID 34015425)
- [Plant Extracts co-treated with ochratoxin A co-treated with the compound co-treated with beauvericin] results in decreased expression of ND4 mRNA (PMID 34015425)
- [Plant Extracts co-treated with the compound] results in increased expression of ND4 mRNA (PMID 34015425)
- [Plant Extracts co-treated with the compound] results in increased expression of ND4L mRNA (PMID 34015425)
- [the compound co-treated with ochratoxin A] results in increased expression of ND4L mRNA (PMID 34015425)
- [Plant Extracts co-treated with ochratoxin A co-treated with the compound] results in increased expression of ND5 mRNA (PMID 34015425)
- [Plant Extracts co-treated with the compound] results in increased expression of ND5 mRNA (PMID 34015425)
- [the compound co-treated with ochratoxin A] results in increased expression of ND5 mRNA (PMID 34015425)
- [Plant Extracts co-treated with ochratoxin A co-treated with the compound] results in increased expression of ND6 mRNA (PMID 34015425)
- [Plant Extracts co-treated with the compound] results in increased expression of ND6 mRNA (PMID 34015425)
- [the compound co-treated with ochratoxin A] results in increased expression of ND6 mRNA (PMID 34015425)
- [the compound co-treated with Aflatoxin B1] results in increased expression of NOTCH1 mRNA (PMID 28965971)
- the compound binds to and results in increased activity of NR1I2 protein (PMID 33049310)
- [the compound co-treated with ochratoxin A] results in increased expression of OSGIN1 mRNA (PMID 34015425)
- deoxynivalenol promotes the reaction [the compound results in increased expression of PGR mRNA] (PMID 35588983)
- Fulvestrant inhibits the reaction [the compound results in increased expression of PGR protein] (PMID 21803136)
- PPARG inhibits the reaction [the compound results in increased expression of PGR mRNA] (PMID 35588983)
- the compound inhibits the reaction [Progesterone binds to and results in increased activity of PGR protein] (PMID 21803136)
- PPARG inhibits the reaction [the compound results in increased expression of TFF1 mRNA] (PMID 35588983)
- Fulvestrant inhibits the reaction [the compound results in increased expression of RHOA protein] (PMID 39306225)
- [Plant Extracts co-treated with ochratoxin A co-treated with the compound co-treated with beauvericin] results in decreased expression of RNR2 mRNA (PMID 34015425)
- [Plant Extracts co-treated with ochratoxin A co-treated with the compound] results in decreased expression of RNR2 mRNA (PMID 34015425)

Compound: Zearalenone (MeSH D015025)
